Organism: Mus musculus

Ligands in cell-cell communication lists:
1. Il5 (Interleukin-5): listed by CellChatDB v2; IL4 signalling; secreted signaling; KEGG: mmu04060

Receptor: Il5ra+Csf2rb